A drug group

Class
  Antidiabetic agent
  DG01508  Sulfonylurea receptor agonist
  DG01734  Sulfonylurea
  DG02044  Hypoglycemic agent
  DG01734  Sulfonylurea

This drug group is Tolbutamide.
KEGG drug group DG00115

Members
  D00380  Tolbutamide (JAN/USP/INN)
  D06177  Tolbutamide sodium, sterile

Comment
  ATC code: A10BB03 V04CA01
